Pathway figure: Proposed model for the role of PHF6 in T-ALL initiation by regulating BAI1-MDM2-P53 signaling pathway
Paper: PHF6 and JAK3 mutations cooperate to drive T-cell acute lymphoblastic leukemia progression. Shengnan Yuan, et al. Leukemia. 2022;36(2):370-382. PMC8807395, F8
Candidate Homo sapiens genes, from OCR of the figure and alias matching: ADGRB1, PHF6, TP53, TP63, TP73, MDM2

Caption: In JAK3M511I-induced leukemia, PHF6 could bind to ADGRB1 (BAI1) gene, increase its expression, upregulate BAI1 level, prevent MDM2-mediated P53 ubiquitination, stabilize the P53 protein, and suppress leukemia development (Left panel). In the same leukemia model, loss of PHF6 could downregulate the expression of BAI1, lead to increased MDM2-P53 binding and P53 degradation, and accelerate JAK3M511I-induced T-ALL progression (Right panel).
